Drug: Setrobuvir (USAN)
KEGG drug D10165

## Properties
Formula: C25H25FN4O6S2
Exact mass: 560.1200
Mol weight: 560.62

## Efficacy
Antiviral, NS5B polymerase inhibitor

## Targets
HCV NS5B polymerase

## Pathways of the targets
Viral genome structure (ko03230)
Viral replication (ko03240)
Hepatitis C (ko05160)

## Class
Antiviral
DG03198  Anti-HCV agent
DG02000  HCV NS5B polymerase inhibitor

## Classification
Drug groups > Antiviral > DG03198  Anti-HCV agent > DG02000  HCV NS5B polymerase inhibitor
Antimicrobials > Antivirals > Genome replication inhibitor > HCV NS5A/NS5B inhibitor

## Comment
HCV NS5B is RNA-dependent RNA polymerase(RdRP).
Treatment of hepatitis C

## Cross-references
CAS: 1071517-39-9
PubChem: 135626883
LigandBox: D10165
